prostaglandin D2 receptor
KEGG ortholog K04332
Symbol: PTGDR

[Pathways]
* Neuroactive ligand-receptor interaction (map04080)

[Diseases]
* Asthma (H00079)

[Functional classification]
* KEGG Orthology (KO) > Brite Hierarchies > Protein families: signaling and cellular processes > G protein-coupled receptors
* G protein-coupled receptors > Rhodopsin family > Lipid > Prostaglandin

[Genes in model organisms]
* Homo sapiens (human): PTGDR
* Mus musculus (house mouse): Ptgdr
* Rattus norvegicus (rat): Ptgdrl1, Ptgdr

[Cross-references]
* GO: 0004956

[References]
* Boie Y et al. Molecular cloning and characterization of the human prostanoid DP receptor. J Biol Chem 270:18910-6 (1995) PMID:7642548
